hepaticobilliary system development enabled by jag1a Drer
Organism: Danio rerio
Type: Gene Ontology causal activity model
Gene products: jag1a, jag1b

Activities:
1. activity of jag1a [PMID 37255715]
   is causally upstream of or within hepaticobiliary system development [PMID 37255715]
2. activity of jag1b [PMID 37255715]
   is causally upstream of or within hepaticobiliary system development [PMID 37255715]